ATP6V1C2 protein (gene ATP6V1C2, UniProt A4IFJ9, BMDBP01973)

Organism: Bos taurus
Type: enzyme
General function: Involved in hydrolase activity, acting on acid anhydrid
Specific function: Subunit of the peripheral V1 complex of vacuolar ATPase. Subunit C is necessary for the assembly of the catalytic sector of the enzyme and is likely to have a specific function in its catalytic activity. V-ATPase is responsible for acidifying a variety of intracellular compartments in eukaryotic cells.

Associated metabolites:
Hydrogen